Organism: Escherichia coli (strain UTI89 / UPEC)

Sub-pathway: pyridoxal 5'-phosphate from pyridoxal
Step 1 of 1: Pyridoxine/pyridoxal/pyridoxamine kinase, gene pdxK (UTI89_C2752), UniProt Q1R8V2, EC 2.7.1.35
  pyridoxal + ATP = pyridoxal 5'-phosphate + ADP + H(+) [RHEA:10224]
  pyridoxine + ATP = pyridoxine 5'-phosphate + ADP + H(+) [RHEA:25108]
  pyridoxamine + ATP = pyridoxamine 5'-phosphate + ADP + H(+) [RHEA:25104]
  Cofactors: Mg(2+)
  Function: B6-vitamer kinase involved in the salvage pathway of pyridoxal 5'-phosphate (PLP). Catalyzes the phosphorylation of pyridoxine (PN), pyridoxal (PL), and pyridoxamine (PM), forming their respective 5'-phosphorylated esters, i.e. PNP, PLP and PMP.
  Evidence for the pathway: by sequence model
Step 1 of 1: Pyridoxal kinase PdxY, gene pdxY (UTI89_C1827), UniProt Q1RBF9, EC 2.7.1.35
  pyridoxal + ATP = pyridoxal 5'-phosphate + ADP + H(+) [RHEA:10224]
  Cofactors: Mg(2+)
  Function: Pyridoxal kinase involved in the salvage pathway of pyridoxal 5'-phosphate (PLP). Catalyzes the phosphorylation of pyridoxal to PLP.
  Evidence for the pathway: by sequence model

Sub-pathway: pyridoxamine 5'-phosphate from pyridoxamine
Step 1 of 1: Pyridoxine/pyridoxal/pyridoxamine kinase, gene pdxK (UTI89_C2752), UniProt Q1R8V2, EC 2.7.1.35
  pyridoxal + ATP = pyridoxal 5'-phosphate + ADP + H(+) [RHEA:10224]
  pyridoxine + ATP = pyridoxine 5'-phosphate + ADP + H(+) [RHEA:25108]
  pyridoxamine + ATP = pyridoxamine 5'-phosphate + ADP + H(+) [RHEA:25104]
  Cofactors: Mg(2+)
  Function: B6-vitamer kinase involved in the salvage pathway of pyridoxal 5'-phosphate (PLP). Catalyzes the phosphorylation of pyridoxine (PN), pyridoxal (PL), and pyridoxamine (PM), forming their respective 5'-phosphorylated esters, i.e. PNP, PLP and PMP.
  Evidence for the pathway: by sequence model

Sub-pathway: pyridoxal 5'-phosphate from pyridoxamine 5'-phosphate
Step 1 of 1: Pyridoxine/pyridoxamine 5'-phosphate oxidase, gene pdxH (UTI89_C1829), UniProt Q1RBF7, EC 1.4.3.5
  pyridoxamine 5'-phosphate + O2 + H2O = pyridoxal 5'-phosphate + H2O2 + NH4(+) [RHEA:15817]
  pyridoxine 5'-phosphate + O2 = pyridoxal 5'-phosphate + H2O2 [RHEA:15149]
  Cofactors: FMN
  Function: Catalyzes the oxidation of either pyridoxine 5'-phosphate (PNP) or pyridoxamine 5'-phosphate (PMP) into pyridoxal 5'-phosphate (PLP).
  Evidence for the pathway: by sequence model

Sub-pathway: pyridoxine 5'-phosphate from pyridoxine
Step 1 of 1: Pyridoxine/pyridoxal/pyridoxamine kinase, gene pdxK (UTI89_C2752), UniProt Q1R8V2, EC 2.7.1.35
  pyridoxal + ATP = pyridoxal 5'-phosphate + ADP + H(+) [RHEA:10224]
  pyridoxine + ATP = pyridoxine 5'-phosphate + ADP + H(+) [RHEA:25108]
  pyridoxamine + ATP = pyridoxamine 5'-phosphate + ADP + H(+) [RHEA:25104]
  Cofactors: Mg(2+)
  Function: B6-vitamer kinase involved in the salvage pathway of pyridoxal 5'-phosphate (PLP). Catalyzes the phosphorylation of pyridoxine (PN), pyridoxal (PL), and pyridoxamine (PM), forming their respective 5'-phosphorylated esters, i.e. PNP, PLP and PMP.
  Evidence for the pathway: by sequence model

Sub-pathway: pyridoxal 5'-phosphate from pyridoxine 5'-phosphate
Step 1 of 1: Pyridoxine/pyridoxamine 5'-phosphate oxidase, gene pdxH (UTI89_C1829), UniProt Q1RBF7, EC 1.4.3.5
  pyridoxamine 5'-phosphate + O2 + H2O = pyridoxal 5'-phosphate + H2O2 + NH4(+) [RHEA:15817]
  pyridoxine 5'-phosphate + O2 = pyridoxal 5'-phosphate + H2O2 [RHEA:15149]
  Cofactors: FMN
  Evidence for the pathway: by sequence model

Pathway: pyridoxal 5'-phosphate salvage (cofactor metabolism) in Escherichia coli (strain UTI89 / UPEC).
